MIBiG BGC0000698: hygromycin A

Organism: Streptomyces hygroscopicus (NCBI taxon 1912)
Biosynthetic class: saccharide
Locus: DQ314862.1
Annotation: completeness unknown, quality questionable.

Compounds
- hygromycin A: C23H29NO12, 511.1690 Da; SMILES CC(=O)[C@H]1O[C@@H](OC2=C(O)C=C(\C=C(/C)C(=O)N[C@@H]3[C@H](O)[C@H]4OCO[C@H]4[C@@H](O)[C@@H]3O)C=C2)[C@@H](O)[C@@H]1O; bioactivity: antibacterial; database ids npatlas:NPA014061, pubchem:6433481

Genes, in cluster order
- ABC42538.1 (375 aa, - strand): putative AfsR regulatory protein. predicted role: regulatory
- ABC42539.1 (399 aa, - strand): putative p-hydroxybenzoate hydroxylase. predicted role: biosynthetic, additional
- ABC42540.1 (323 aa, + strand): putative regulatory protein
- ABC42541.1 (173 aa, + strand): putative chorismate lyase
- ABC42542.1 (352 aa, + strand): putative mannose dehydratase. predicted role: biosynthetic, additional; domains RmlD_sub_bind, Polysacc_synt_2
- ABC42543.1 (249 aa, + strand): putative methyltransferase
- ABC42544.1 (579 aa, + strand): unknown
- ABC42545.1 (411 aa, + strand): putative aminotransferase. predicted role: biosynthetic, additional; domain order Aminotran_3
- ABC42546.1 (83 aa, + strand): putative acyl carrier protein. predicted role: biosynthetic, additional; domain order ACP
- ABC42547.1 (378 aa, + strand): putative beta-ketoacyl synthase 1. predicted role: biosynthetic, additional; domain order PKS_KS(Modular-KS)
- ABC42548.1 (252 aa, + strand): unknown
- ABC42549.1 (451 aa, + strand): putative Co-A ligase. predicted role: biosynthetic, additional; domain order AMP-binding
- ABC42550.1 (96 aa, + strand): putative acyl carrier protein. predicted role: biosynthetic, additional; domain order PP-binding
- ABC42551.1 (347 aa, + strand): putative 3-hydroyacyl ACP dehydratase
- ABC42552.1 (256 aa, + strand): putative 3-ketoacyl ACP reductase. predicted role: biosynthetic, additional; domain order PKS_KR
- ABC42553.1 (431 aa, + strand): putative glycosyltransferase. predicted role: biosynthetic, additional; domains MGT
- ABC42554.1 (330 aa, + strand): putative myo-inositol dehydrogenase. predicted role: biosynthetic, additional
- ABC42555.1 (363 aa, + strand): putative myo-inositol-1-phosphate synthase
- ABC42556.1 (416 aa, + strand): putative transmembrane protein. predicted role: transport
- ABC42557.1 (371 aa, + strand): putative transglucosylase
- ABC42558.1 (183 aa, - strand): putative phosphotransferase
- ABC42559.1 (391 aa, + strand): putative acyltransferase. predicted role: biosynthetic, additional; domain order PKS_AT
- ABC42560.1 (325 aa, + strand): putative fucose synthase. predicted role: biosynthetic, additional; domains RmlD_sub_bind
- ABC42561.1 (287 aa, - strand): unknown
- ABC42562.1 (213 aa, + strand): putative myo-inositol-1-phosphatase
- ABC42563.1 (271 aa, - strand): putative short chain dehydrogenase. predicted role: biosynthetic, additional; domain order PKS_KR
- ABC42564.1 (401 aa, + strand): putative DAHP synthase
- ABC42565.1 (570 aa, + strand): putative ABC transporter. predicted role: transport
- ABC42566.1 (378 aa, - strand): putative methyltransferase. predicted role: biosynthetic, additional; domains PCMT

References: PMID 16873023